A mathematical model (Saccharomyces cerevisiae)

32. acetyl-CoA synthetase: acetyl-CoA [intracellular] [intracellular] + AMP [intracellular] [intracellular] + diphosphate [intracellular] [intracellular] <=> acetate [intracellular] [intracellular] + ATP [intracellular] [intracellular] + coenzyme A [intracellular] [intracellular]
   modifiers: acetate [intracellular] [intracellular], acetyl-CoA [intracellular] [intracellular], AMP [intracellular] [intracellular], ATP [intracellular] [intracellular], coenzyme A [intracellular] [intracellular], diphosphate [intracellular] [intracellular]
   rate = intracellular * function_32(Keq_r_0127, Vmax_r_0127, intracellular, kmp_s_0369r_0127, kmp_s_0446r_0127, kmp_s_0514r_0127, kms_s_0380r_0127, kms_s_0434r_0127, kms_s_0605r_0127, s_0369, s_0380, s_0434, s_0446, s_0514, s_0605)
   with Keq_r_0127 = 0.953736, Vmax_r_0127 = 25.905, kmp_s_0369r_0127 = 0.549, kmp_s_0446r_0127 = 1.09208, kmp_s_0514r_0127 = 0.549, kms_s_0380r_0127 = 0.549, kms_s_0434r_0127 = 1.25956, kms_s_0605r_0127 = 0.549
   GENE_ASSOCIATION:(YAL054C or YLR153C) or YAL054C or YLR153C
33. acetylglutamate kinase: ATP [intracellular] [intracellular] + N-acetyl-L-glutamate(2-) [intracellular] [intracellular] <=> ADP [intracellular] [intracellular] + N-acetyl-L-gamma-glutamyl phosphate [intracellular] [intracellular]
   modifiers: ADP [intracellular] [intracellular], ATP [intracellular] [intracellular], N-acetyl-L-gamma-glutamyl phosphate [intracellular] [intracellular], N-acetyl-L-glutamate(2-) [intracellular] [intracellular]
   rate = intracellular * function_33(Keq_r_0130, Vmax_r_0130, intracellular, kmp_s_0400r_0130, kmp_s_1070r_0130, kms_s_0446r_0130, kms_s_1071r_0130, s_0400, s_0446, s_1070, s_1071)
   with Keq_r_0130 = 1.73154, Vmax_r_0130 = 0.58058, kmp_s_0400r_0130 = 1.71907, kmp_s_1070r_0130 = 0.549, kms_s_0446r_0130 = 1.09208, kms_s_1071r_0130 = 0.549
   GENE_ASSOCIATION:YER069W
34. acteylornithine transaminase: 2-acetamido-5-oxopentanoate [intracellular] [intracellular] + L-glutamate [intracellular] [intracellular] <=> 2-oxoglutarate [intracellular] [intracellular] + N(2)-acetyl-L-ornithine [intracellular] [intracellular]
   modifiers: 2-acetamido-5-oxopentanoate [intracellular] [intracellular], 2-oxoglutarate [intracellular] [intracellular], L-glutamate [intracellular] [intracellular], N(2)-acetyl-L-ornithine [intracellular] [intracellular]
   rate = intracellular * function_34(Keq_r_0133, Vmax_r_0133, intracellular, kmp_s_0185r_0133, kmp_s_1051r_0133, kms_s_0149r_0133, kms_s_0899r_0133, s_0149, s_0185, s_0899, s_1051)
   with Keq_r_0133 = 1.1, Vmax_r_0133 = 0.58058, kmp_s_0185r_0133 = 0.549, kmp_s_1051r_0133 = 0.549, kms_s_0149r_0133 = 0.549, kms_s_0899r_0133 = 0.549
   GENE_ASSOCIATION:YOL140W
35. adenosine kinase: adenosine [intracellular] [intracellular] + ATP [intracellular] [intracellular] <=> ADP [intracellular] [intracellular] + AMP [intracellular] [intracellular] + H+ [intracellular] [intracellular]
   modifiers: adenosine [intracellular] [intracellular], ADP [intracellular] [intracellular], AMP [intracellular] [intracellular], ATP [intracellular] [intracellular], H+ [intracellular] [intracellular]
   rate = intracellular * function_35(Keq_r_0157, Vmax_r_0157, intracellular, kmp_s_0400r_0157, kmp_s_0434r_0157, kmp_s_0763_br_0157, kms_s_0393r_0157, kms_s_0446r_0157, s_0393, s_0400, s_0434, s_0446, s_0763_b)
   with Keq_r_0157 = 2.18098, Vmax_r_0157 = 0.103455, kmp_s_0400r_0157 = 1.71907, kmp_s_0434r_0157 = 1.25956, kmp_s_0763_br_0157 = 0.549, kms_s_0393r_0157 = 0.549, kms_s_0446r_0157 = 1.09208
   GENE_ASSOCIATION:YJR105W
36. adenosylhomocysteinase: S-adenosyl-L-homocysteine [intracellular] [intracellular] + water [intracellular] [intracellular] <=> adenosine [intracellular] [intracellular] + L-homocysteine [intracellular] [intracellular]
   modifiers: adenosine [intracellular] [intracellular], L-homocysteine [intracellular] [intracellular], S-adenosyl-L-homocysteine [intracellular] [intracellular], water [intracellular] [intracellular]
   rate = intracellular * function_36(Keq_r_0159, Vmax_r_0159, intracellular, kmp_s_0393r_0159, kmp_s_0917r_0159, kms_s_1290r_0159, kms_s_1434_br_0159, s_0393, s_0917, s_1290, s_1434_b)
   with Keq_r_0159 = 1.1, Vmax_r_0159 = 0.065835, kmp_s_0393r_0159 = 0.549, kmp_s_0917r_0159 = 0.549, kms_s_1290r_0159 = 0.549, kms_s_1434_br_0159 = 0.549
   GENE_ASSOCIATION:YER043C
37. adenylate kinase: 2 ADP [intracellular] [intracellular] <=> AMP [intracellular] [intracellular] + ATP [intracellular] [intracellular]
   modifiers: ADP [intracellular] [intracellular], AMP [intracellular] [intracellular], ATP [intracellular] [intracellular]
   rate = intracellular * function_37(Keq_r_0163, Vmax_r_0163, intracellular, kmp_s_0434r_0163, kmp_s_0446r_0163, kms_s_0400r_0163, s_0400, s_0434, s_0446)
   with Keq_r_0163 = 0.512011, Vmax_r_0163 = 2.28799, kmp_s_0434r_0163 = 1.25956, kmp_s_0446r_0163 = 1.09208, kms_s_0400r_0163 = 1.71907
   GENE_ASSOCIATION:YDR226W or YER170W
38. adenylate kinase (GTP): ADP [intracellular] [intracellular] + GDP [intracellular] [intracellular] <=> AMP [intracellular] [intracellular] + GTP [intracellular] [intracellular]
   modifiers: ADP [intracellular] [intracellular], AMP [intracellular] [intracellular], GDP [intracellular] [intracellular], GTP [intracellular] [intracellular]
   rate = intracellular * function_38(Keq_r_0165, Vmax_r_0165, intracellular, kmp_s_0434r_0165, kmp_s_0755r_0165, kms_s_0400r_0165, kms_s_0706r_0165, s_0400, s_0434, s_0706, s_0755)
   with Keq_r_0165 = 0.805968, Vmax_r_0165 = 4.0656, kmp_s_0434r_0165 = 1.25956, kmp_s_0755r_0165 = 0.549, kms_s_0400r_0165 = 1.71907, kms_s_0706r_0165 = 0.549
   GENE_ASSOCIATION:YDR226W or YER170W
39. adenylosuccinate lyase: (2S)-2-[5-amino-1-(5-phospho-beta-D-ribosyl)imidazole-4-carboxamido]succinic acid [intracellular] [intracellular] <=> 5-amino-1-(5-phospho-D-ribosyl)imidazole-4-carboxamide [intracellular] [intracellular] + fumarate(2-) [intracellular] [intracellular]
   modifiers: (2S)-2-[5-amino-1-(5-phospho-beta-D-ribosyl)imidazole-4-carboxamido]succinic acid [intracellular] [intracellular], 5-amino-1-(5-phospho-D-ribosyl)imidazole-4-carboxamide [intracellular] [intracellular], fumarate(2-) [intracellular] [intracellular]
   rate = intracellular * function_39(Keq_r_0169, Vmax_r_0169, intracellular, kmp_s_0317r_0169, kmp_s_0692r_0169, kms_s_0009r_0169, s_0009, s_0317, s_0692)
   with Keq_r_0169 = 0.6039, Vmax_r_0169 = 0.333848, kmp_s_0317r_0169 = 0.549, kmp_s_0692r_0169 = 0.549, kms_s_0009r_0169 = 0.549
   GENE_ASSOCIATION:YLR359W
40. adenylosuccinate synthase: GTP [intracellular] [intracellular] + IMP [intracellular] [intracellular] + L-aspartate [intracellular] [intracellular] <=> GDP [intracellular] [intracellular] + 2 H+ [intracellular] [intracellular] + N(6)-(1,2-dicarboxyethyl)-AMP [intracellular] [intracellular] + phosphate [intracellular] [intracellular]
   modifiers: GDP [intracellular] [intracellular], GTP [intracellular] [intracellular], H+ [intracellular] [intracellular], IMP [intracellular] [intracellular], L-aspartate [intracellular] [intracellular], N(6)-(1,2-dicarboxyethyl)-AMP [intracellular] [intracellular], phosphate [intracellular] [intracellular]
   rate = intracellular * function_40(Keq_r_0170, Vmax_r_0170, intracellular, kmp_s_0706r_0170, kmp_s_0763_br_0170, kmp_s_1053r_0170, kmp_s_1207r_0170, kms_s_0755r_0170, kms_s_0816r_0170, kms_s_0881r_0170, s_0706, s_0755, s_0763_b, s_0816, s_0881, s_1053, s_1207)
   with Keq_r_0170 = 0.331541, Vmax_r_0170 = 1.8216, kmp_s_0706r_0170 = 0.549, kmp_s_0763_br_0170 = 0.549, kmp_s_1053r_0170 = 0.549, kmp_s_1207r_0170 = 0.549, kms_s_0755r_0170 = 0.549, kms_s_0816r_0170 = 0.549, kms_s_0881r_0170 = 0.549
   GENE_ASSOCIATION:YNL220W
41. adenylsuccinate lyase: N(6)-(1,2-dicarboxyethyl)-AMP [intracellular] [intracellular] <=> AMP [intracellular] [intracellular] + fumarate(2-) [intracellular] [intracellular]
   modifiers: AMP [intracellular] [intracellular], fumarate(2-) [intracellular] [intracellular], N(6)-(1,2-dicarboxyethyl)-AMP [intracellular] [intracellular]
   rate = intracellular * function_41(Keq_r_0171, Vmax_r_0171, intracellular, kmp_s_0434r_0171, kmp_s_0692r_0171, kms_s_1053r_0171, s_0434, s_0692, s_1053)
   with Keq_r_0171 = 1.38552, Vmax_r_0171 = 0.395998, kmp_s_0434r_0171 = 1.25956, kmp_s_0692r_0171 = 0.549, kms_s_1053r_0171 = 0.549
   GENE_ASSOCIATION:YLR359W
42. adenylyl-sulfate kinase: 5'-adenylyl sulfate [intracellular] [intracellular] + ATP [intracellular] [intracellular] <=> 3'-phospho-5'-adenylyl sulfate [intracellular] [intracellular] + ADP [intracellular] [intracellular] + H+ [intracellular] [intracellular]
   modifiers: 3'-phospho-5'-adenylyl sulfate [intracellular] [intracellular], 5'-adenylyl sulfate [intracellular] [intracellular], ADP [intracellular] [intracellular], ATP [intracellular] [intracellular], H+ [intracellular] [intracellular]
   rate = intracellular * function_42(Keq_r_0172, Vmax_r_0172, intracellular, kmp_s_0206r_0172, kmp_s_0400r_0172, kmp_s_0763_br_0172, kms_s_0304r_0172, kms_s_0446r_0172, s_0206, s_0304, s_0400, s_0446, s_0763_b)
   with Keq_r_0172 = 0.950614, Vmax_r_0172 = 0.624358, kmp_s_0206r_0172 = 0.549, kmp_s_0400r_0172 = 1.71907, kmp_s_0763_br_0172 = 0.549, kms_s_0304r_0172 = 0.549, kms_s_0446r_0172 = 1.09208
   GENE_ASSOCIATION:YKL001C
43. alanine glyoxylate aminotransferase: glyoxylate [intracellular] [intracellular] + L-alanine [intracellular] [intracellular] <=> glycine [intracellular] [intracellular] + pyruvate [intracellular] [intracellular]
   modifiers: glycine [intracellular] [intracellular], glyoxylate [intracellular] [intracellular], L-alanine [intracellular] [intracellular], pyruvate [intracellular] [intracellular]
   rate = intracellular * function_43(Keq_r_0174, Vmax_r_0174, intracellular, kmp_s_0740r_0174, kmp_s_1277r_0174, kms_s_0749r_0174, kms_s_0863r_0174, s_0740, s_0749, s_0863, s_1277)
   with Keq_r_0174 = 0.121402, Vmax_r_0174 = 1.7171, kmp_s_0740r_0174 = 0.549, kmp_s_1277r_0174 = 0.0605905, kms_s_0749r_0174 = 0.549, kms_s_0863r_0174 = 0.549
   GENE_ASSOCIATION:YFL030W
44. alcohol dehydrogenase, reverse rxn (acetaldehyde -> ethanol): acetaldehyde [intracellular] [intracellular] + H+ [intracellular] [intracellular] + NADH [intracellular] [intracellular] <=> ethanol [intracellular] [intracellular] + NAD(+) [intracellular] [intracellular]
   modifiers: acetaldehyde [intracellular] [intracellular], ethanol [intracellular] [intracellular], H+ [intracellular] [intracellular], NAD(+) [intracellular] [intracellular], NADH [intracellular] [intracellular]
   rate = intracellular * function_44(Keq_r_0183, Vmax_r_0183, intracellular, kmp_s_0650r_0183, kmp_s_1082r_0183, kms_s_0366r_0183, kms_s_0763_br_0183, kms_s_1087r_0183, s_0366, s_0650, s_0763_b, s_1082, s_1087)
   with Keq_r_0183 = 14456.7, Vmax_r_0183 = 99.1, kmp_s_0650r_0183 = 50, kmp_s_1082r_0183 = 1.50326, kms_s_0366r_0183 = 0.120104, kms_s_0763_br_0183 = 0.549, kms_s_1087r_0183 = 0.0867353
   GENE_ASSOCIATION:YMR083W
45. aldehyde dehydrogenase (acetaldehyde, NADP): acetaldehyde [intracellular] [intracellular] + NADP(+) [intracellular] [intracellular] + water [intracellular] [intracellular] <=> acetate [intracellular] [intracellular] + 2 H+ [intracellular] [intracellular] + NADPH [intracellular] [intracellular]
   modifiers: acetaldehyde [intracellular] [intracellular], acetate [intracellular] [intracellular], H+ [intracellular] [intracellular], NADP(+) [intracellular] [intracellular], NADPH [intracellular] [intracellular], water [intracellular] [intracellular]
   rate = intracellular * function_45(Keq_r_0191, Vmax_r_0191, intracellular, kmp_s_0369r_0191, kmp_s_0763_br_0191, kmp_s_1096r_0191, kms_s_0366r_0191, kms_s_1091r_0191, kms_s_1434_br_0191, s_0366, s_0369, s_0763_b, s_1091, s_1096, s_1434_b)
   with Keq_r_0191 = 2.76045, Vmax_r_0191 = 9.45451, kmp_s_0369r_0191 = 0.549, kmp_s_0763_br_0191 = 0.549, kmp_s_1096r_0191 = 0.549, kms_s_0366r_0191 = 0.120104, kms_s_1091r_0191 = 0.549, kms_s_1434_br_0191 = 0.549
   GENE_ASSOCIATION:YPL061W or (YER073W or YOR374W)
46. alpha,alpha-trehalose-phosphate synthase (UDP-forming): aldehydo-D-glucose 6-phosphate [intracellular] [intracellular] + UDP-D-glucose [intracellular] [intracellular] <=> alpha,alpha-trehalose 6-phosphate [intracellular] [intracellular] + H+ [intracellular] [intracellular] + UDP [intracellular] [intracellular]
   modifiers: aldehydo-D-glucose 6-phosphate [intracellular] [intracellular], alpha,alpha-trehalose 6-phosphate [intracellular] [intracellular], H+ [intracellular] [intracellular], UDP [intracellular] [intracellular], UDP-D-glucose [intracellular] [intracellular]
   rate = intracellular * function_46(Keq_r_0213, Vmax_r_0213, intracellular, kmp_s_0419r_0213, kmp_s_0763_br_0213, kmp_s_1411r_0213, kms_s_0410r_0213, kms_s_1415r_0213, s_0410, s_0419, s_0763_b, s_1411, s_1415)
   with Keq_r_0213 = 0.6039, Vmax_r_0213 = 0.157299, kmp_s_0419r_0213 = 0.549, kmp_s_0763_br_0213 = 0.549, kmp_s_1411r_0213 = 0.549, kms_s_0410r_0213 = 0.549, kms_s_1415r_0213 = 0.549
   GENE_ASSOCIATION:(YBR126C and YML100W and YMR261C)
47. anthranilate phosphoribosyltransferase: 5-O-phosphono-alpha-D-ribofuranosyl diphosphate [intracellular] [intracellular] + anthranilate [intracellular] [intracellular] <=> diphosphate [intracellular] [intracellular] + N-(5-phospho-beta-D-ribosyl)anthranilate [intracellular] [intracellular]
   modifiers: 5-O-phosphono-alpha-D-ribofuranosyl diphosphate [intracellular] [intracellular], anthranilate [intracellular] [intracellular], diphosphate [intracellular] [intracellular], N-(5-phospho-beta-D-ribosyl)anthranilate [intracellular] [intracellular]
   rate = intracellular * function_47(Keq_r_0220, Vmax_r_0220, intracellular, kmp_s_0605r_0220, kmp_s_1066r_0220, kms_s_0331r_0220, kms_s_0439r_0220, s_0331, s_0439, s_0605, s_1066)
   with Keq_r_0220 = 1.1, Vmax_r_0220 = 0.11935, kmp_s_0605r_0220 = 0.549, kmp_s_1066r_0220 = 0.549, kms_s_0331r_0220 = 0.549, kms_s_0439r_0220 = 0.549
   GENE_ASSOCIATION:YDR354W
48. anthranilate synthase: chorismate(2-) [intracellular] [intracellular] + L-glutamine [intracellular] [intracellular] <=> anthranilate [intracellular] [intracellular] + H+ [intracellular] [intracellular] + L-glutamate [intracellular] [intracellular] + pyruvate [intracellular] [intracellular]
   modifiers: anthranilate [intracellular] [intracellular], chorismate(2-) [intracellular] [intracellular], H+ [intracellular] [intracellular], L-glutamate [intracellular] [intracellular], L-glutamine [intracellular] [intracellular], pyruvate [intracellular] [intracellular]
   rate = intracellular * function_48(Keq_r_0221, Vmax_r_0221, intracellular, kmp_s_0439r_0221, kmp_s_0763_br_0221, kmp_s_0899r_0221, kmp_s_1277r_0221, kms_s_0500r_0221, kms_s_0907r_0221, s_0439, s_0500, s_0763_b, s_0899, s_0907, s_1277)
   with Keq_r_0221 = 0.0365906, Vmax_r_0221 = 0.323947, kmp_s_0439r_0221 = 0.549, kmp_s_0763_br_0221 = 0.549, kmp_s_0899r_0221 = 0.549, kmp_s_1277r_0221 = 0.0605905, kms_s_0500r_0221 = 0.549, kms_s_0907r_0221 = 0.549
   GENE_ASSOCIATION:(YER090W and YKL211C)
49. argininosuccinate lyase: (N(omega)-L-arginino)succinic acid [intracellular] [intracellular] <=> fumarate(2-) [intracellular] [intracellular] + L-arginine [intracellular] [intracellular]
   modifiers: (N(omega)-L-arginino)succinic acid [intracellular] [intracellular], fumarate(2-) [intracellular] [intracellular], L-arginine [intracellular] [intracellular]
   rate = intracellular * function_49(Keq_r_0225, Vmax_r_0225, intracellular, kmp_s_0692r_0225, kmp_s_0873r_0225, kms_s_0017r_0225, s_0017, s_0692, s_0873)
   with Keq_r_0225 = 0.6039, Vmax_r_0225 = 0.414697, kmp_s_0692r_0225 = 0.549, kmp_s_0873r_0225 = 0.549, kms_s_0017r_0225 = 0.549
   GENE_ASSOCIATION:YHR018C
50. argininosuccinate synthase: ATP [intracellular] [intracellular] + L-aspartate [intracellular] [intracellular] + L-citrulline [intracellular] [intracellular] <=> (N(omega)-L-arginino)succinic acid [intracellular] [intracellular] + AMP [intracellular] [intracellular] + diphosphate [intracellular] [intracellular] + H+ [intracellular] [intracellular]
   modifiers: (N(omega)-L-arginino)succinic acid [intracellular] [intracellular], AMP [intracellular] [intracellular], ATP [intracellular] [intracellular], diphosphate [intracellular] [intracellular], H+ [intracellular] [intracellular], L-aspartate [intracellular] [intracellular], L-citrulline [intracellular] [intracellular]
   rate = intracellular * function_50(Keq_r_0226, Vmax_r_0226, intracellular, kmp_s_0017r_0226, kmp_s_0434r_0226, kmp_s_0605r_0226, kmp_s_0763_br_0226, kms_s_0446r_0226, kms_s_0881r_0226, kms_s_0887r_0226, s_0017, s_0434, s_0446, s_0605, s_0763_b, s_0881, s_0887)
   with Keq_r_0226 = 0.696513, Vmax_r_0226 = 1.90762, kmp_s_0017r_0226 = 0.549, kmp_s_0434r_0226 = 1.25956, kmp_s_0605r_0226 = 0.549, kmp_s_0763_br_0226 = 0.549, kms_s_0446r_0226 = 1.09208, kms_s_0881r_0226 = 0.549, kms_s_0887r_0226 = 0.549
   GENE_ASSOCIATION:YOL058W
51. asparagine synthase (glutamine-hydrolysing): ATP [intracellular] [intracellular] + L-aspartate [intracellular] [intracellular] + L-glutamine [intracellular] [intracellular] + water [intracellular] [intracellular] <=> AMP [intracellular] [intracellular] + diphosphate [intracellular] [intracellular] + H+ [intracellular] [intracellular] + L-asparagine [intracellular] [intracellular] + L-glutamate [intracellular] [intracellular]
   modifiers: AMP [intracellular] [intracellular], ATP [intracellular] [intracellular], diphosphate [intracellular] [intracellular], H+ [intracellular] [intracellular], L-asparagine [intracellular] [intracellular], L-aspartate [intracellular] [intracellular], L-glutamate [intracellular] [intracellular], L-glutamine [intracellular] [intracellular], water [intracellular] [intracellular]
   rate = intracellular * function_51(Keq_r_0229, Vmax_r_0229, intracellular, kmp_s_0434r_0229, kmp_s_0605r_0229, kmp_s_0763_br_0229, kmp_s_0877r_0229, kmp_s_0899r_0229, kms_s_0446r_0229, kms_s_0881r_0229, kms_s_0907r_0229, kms_s_1434_br_0229, s_0434, s_0446, s_0605, s_0763_b, s_0877, s_0881, s_0899, s_0907, s_1434_b)
   with Keq_r_0229 = 0.696513, Vmax_r_0229 = 4.92183, kmp_s_0434r_0229 = 1.25956, kmp_s_0605r_0229 = 0.549, kmp_s_0763_br_0229 = 0.549, kmp_s_0877r_0229 = 0.549, kmp_s_0899r_0229 = 0.549, kms_s_0446r_0229 = 1.09208, kms_s_0881r_0229 = 0.549, kms_s_0907r_0229 = 0.549, kms_s_1434_br_0229 = 0.549
   GENE_ASSOCIATION:(YGR124W or YPR145W)
52. aspartate carbamoyltransferase: carbamoyl phosphate [intracellular] [intracellular] + L-aspartate [intracellular] [intracellular] <=> H+ [intracellular] [intracellular] + N-carbamoyl-L-aspartate [intracellular] [intracellular] + phosphate [intracellular] [intracellular]
   modifiers: carbamoyl phosphate [intracellular] [intracellular], H+ [intracellular] [intracellular], L-aspartate [intracellular] [intracellular], N-carbamoyl-L-aspartate [intracellular] [intracellular], phosphate [intracellular] [intracellular]
   rate = intracellular * function_52(Keq_r_0232, Vmax_r_0232, intracellular, kmp_s_0763_br_0232, kmp_s_1073r_0232, kmp_s_1207r_0232, kms_s_0469r_0232, kms_s_0881r_0232, s_0469, s_0763_b, s_0881, s_1073, s_1207)
   with Keq_r_0232 = 0.6039, Vmax_r_0232 = 0.826427, kmp_s_0763_br_0232 = 0.549, kmp_s_1073r_0232 = 0.549, kmp_s_1207r_0232 = 0.549, kms_s_0469r_0232 = 0.549, kms_s_0881r_0232 = 0.549
   GENE_ASSOCIATION:YJL130C
53. aspartate kinase: ATP [intracellular] [intracellular] + L-aspartate [intracellular] [intracellular] <=> 4-phospho-L-aspartate [intracellular] [intracellular] + ADP [intracellular] [intracellular]
   modifiers: 4-phospho-L-aspartate [intracellular] [intracellular], ADP [intracellular] [intracellular], ATP [intracellular] [intracellular], L-aspartate [intracellular] [intracellular]
   rate = intracellular * function_53(Keq_r_0233, Vmax_r_0233, intracellular, kmp_s_0301r_0233, kmp_s_0400r_0233, kms_s_0446r_0233, kms_s_0881r_0233, s_0301, s_0400, s_0446, s_0881)
   with Keq_r_0233 = 1.73154, Vmax_r_0233 = 6.2447, kmp_s_0301r_0233 = 0.549, kmp_s_0400r_0233 = 1.71907, kms_s_0446r_0233 = 1.09208, kms_s_0881r_0233 = 0.549
   GENE_ASSOCIATION:YER052C
54. aspartate transaminase: L-glutamate [intracellular] [intracellular] + oxaloacetate(2-) [intracellular] [intracellular] <=> 2-oxoglutarate [intracellular] [intracellular] + L-aspartate [intracellular] [intracellular]
   modifiers: 2-oxoglutarate [intracellular] [intracellular], L-aspartate [intracellular] [intracellular], L-glutamate [intracellular] [intracellular], oxaloacetate(2-) [intracellular] [intracellular]
   rate = intracellular * function_54(Keq_r_0235, Vmax_r_0235, intracellular, kmp_s_0185r_0235, kmp_s_0881r_0235, kms_s_0899r_0235, kms_s_1156r_0235, s_0185, s_0881, s_0899, s_1156)
   with Keq_r_0235 = 1.1, Vmax_r_0235 = 9.856, kmp_s_0185r_0235 = 0.549, kmp_s_0881r_0235 = 0.549, kms_s_0899r_0235 = 0.549, kms_s_1156r_0235 = 0.549
   GENE_ASSOCIATION:YLR027C or YKL106W or YLR027C
55. aspartate-semialdehyde dehydrogenase: 4-phospho-L-aspartate [intracellular] [intracellular] + H+ [intracellular] [intracellular] + NADPH [intracellular] [intracellular] <=> L-aspartate 4-semialdehyde [intracellular] [intracellular] + NADP(+) [intracellular] [intracellular] + phosphate [intracellular] [intracellular]
   modifiers: 4-phospho-L-aspartate [intracellular] [intracellular], H+ [intracellular] [intracellular], L-aspartate 4-semialdehyde [intracellular] [intracellular], NADP(+) [intracellular] [intracellular], NADPH [intracellular] [intracellular], phosphate [intracellular] [intracellular]
   rate = intracellular * function_55(Keq_r_0238, Vmax_r_0238, intracellular, kmp_s_0886r_0238, kmp_s_1091r_0238, kmp_s_1207r_0238, kms_s_0301r_0238, kms_s_0763_br_0238, kms_s_1096r_0238, s_0301, s_0763_b, s_0886, s_1091, s_1096, s_1207)
   with Keq_r_0238 = 1.1, Vmax_r_0238 = 13.3815, kmp_s_0886r_0238 = 0.549, kmp_s_1091r_0238 = 0.549, kmp_s_1207r_0238 = 0.549, kms_s_0301r_0238 = 0.549, kms_s_0763_br_0238 = 0.549, kms_s_1096r_0238 = 0.549
   GENE_ASSOCIATION:YDR158W
56. ATP phosphoribosyltransferase: 5-O-phosphono-alpha-D-ribofuranosyl diphosphate [intracellular] [intracellular] + ATP [intracellular] [intracellular] <=> 5-phosphoribosyl-ATP [intracellular] [intracellular] + diphosphate [intracellular] [intracellular]
   modifiers: 5-O-phosphono-alpha-D-ribofuranosyl diphosphate [intracellular] [intracellular], 5-phosphoribosyl-ATP [intracellular] [intracellular], ATP [intracellular] [intracellular], diphosphate [intracellular] [intracellular]
   rate = intracellular * function_56(Keq_r_0245, Vmax_r_0245, intracellular, kmp_s_0334r_0245, kmp_s_0605r_0245, kms_s_0331r_0245, kms_s_0446r_0245, s_0331, s_0334, s_0446, s_0605)
   with Keq_r_0245 = 0.552981, Vmax_r_0245 = 0.32109, kmp_s_0334r_0245 = 0.549, kmp_s_0605r_0245 = 0.549, kms_s_0331r_0245 = 0.549, kms_s_0446r_0245 = 1.09208
   GENE_ASSOCIATION:YER055C
57. ATP synthase: ADP [intracellular] [intracellular] + 3 H+ [intracellular] [intracellular] + phosphate [intracellular] [intracellular] <=> ATP [intracellular] [intracellular] + 2 H+ [intracellular] [intracellular] + water [intracellular] [intracellular]
   modifiers: ADP [intracellular] [intracellular], ATP [intracellular] [intracellular], H+ [intracellular] [intracellular], phosphate [intracellular] [intracellular], water [intracellular] [intracellular]
   rate = intracellular * function_57(Keq_r_0246, Vmax_r_0246, intracellular, kmp_s_0446r_0246, kmp_s_0763_br_0246, kmp_s_1434_br_0246, kms_s_0400r_0246, kms_s_0763_br_0246, kms_s_1207r_0246, s_0400, s_0446, s_0763_b, s_1207, s_1434_b)
   with Keq_r_0246 = 3.47564, Vmax_r_0246 = 76.0041, kmp_s_0446r_0246 = 1.09208, kmp_s_0763_br_0246 = 0.549, kmp_s_1434_br_0246 = 0.549, kms_s_0400r_0246 = 1.71907, kms_s_0763_br_0246 = 0.549, kms_s_1207r_0246 = 0.549
   GENE_ASSOCIATION:((Q0080 and Q0085 and Q0130 and YBL099W and YBR039W and YDL004W and YDR298C and YDR322C-A and YDR377W and YJR121W and YKL016C and YLR295C and YML081C-A and YPL078C and YPL271W) or (Q0080 and Q0085 and Q0130 and YBL099W and YBR039W and YDL004W and YDR298C and YDR377W and YJR121W and YKL016C and YLR295C and YML081C-A and YPL078C and YPL271W and YPR020W)) or (YBR127C and YDL185W and YEL027W and YEL051W and YGR020C and YHR026W and YHR039C-A and YKL080W and YLR447C and YMR054W and YOR332W and YPL234C and YPR036W) or (YBR127C and YDL185W and YEL027W and YEL051W and YGR020C and YHR026W and YHR039C-A and YKL080W and YLR447C and YOR270C and YOR332W and YPL234C and YPR036W)
58. ATPase, cytosolic: ATP [intracellular] [intracellular] + water [intracellular] [intracellular] <=> ADP [intracellular] [intracellular] + H+ [extracellular] [extracellular] + phosphate [intracellular] [intracellular]
   modifiers: ADP [intracellular] [intracellular], ATP [intracellular] [intracellular], H+ [extracellular] [extracellular], phosphate [intracellular] [intracellular], water [intracellular] [intracellular]
   rate = function_58(Keq_r_0249, Vmax_r_0249, kmp_s_0400r_0249, kmp_s_0766_br_0249, kmp_s_1207r_0249, kms_s_0446r_0249, kms_s_1434_br_0249, s_0400, s_0446, s_0766_b, s_1207, s_1434_b)
   with Keq_r_0249 = 0.173154, Vmax_r_0249 = 50.4568, kmp_s_0400r_0249 = 1.71907, kmp_s_0766_br_0249 = 0.1, kmp_s_1207r_0249 = 0.549, kms_s_0446r_0249 = 1.09208, kms_s_1434_br_0249 = 0.549
   GENE_ASSOCIATION:((YCR024C-A and YEL017C-A and YGL008C) or (YCR024C-A and YEL017C-A and YPL036W))
59. bicarbonate formation: carbon dioxide [intracellular] [intracellular] + water [intracellular] [intracellular] <=> bicarbonate [intracellular] [intracellular] + H+ [intracellular] [intracellular]
   modifiers: bicarbonate [intracellular] [intracellular], carbon dioxide [intracellular] [intracellular], H+ [intracellular] [intracellular], water [intracellular] [intracellular]
   rate = intracellular * function_59(Keq_r_0251, Vmax_r_0251, intracellular, kmp_s_0458r_0251, kmp_s_0763_br_0251, kms_s_0470r_0251, kms_s_1434_br_0251, s_0458, s_0470, s_0763_b, s_1434_b)
   with Keq_r_0251 = 0.6039, Vmax_r_0251 = 20.097, kmp_s_0458r_0251 = 0.549, kmp_s_0763_br_0251 = 0.549, kms_s_0470r_0251 = 1, kms_s_1434_br_0251 = 0.549
   GENE_ASSOCIATION:
60. C-14 sterol reductase: 4,4-dimethyl-5alpha-cholesta-8,14,24-trien-3beta-ol [intracellular] [intracellular] + H+ [intracellular] [intracellular] + NADPH [intracellular] [intracellular] <=> 14-demethyllanosterol [intracellular] [intracellular] + NADP(+) [intracellular] [intracellular]
   modifiers: 14-demethyllanosterol [intracellular] [intracellular], 4,4-dimethyl-5alpha-cholesta-8,14,24-trien-3beta-ol [intracellular] [intracellular], H+ [intracellular] [intracellular], NADP(+) [intracellular] [intracellular], NADPH [intracellular] [intracellular]
   rate = intracellular * function_60(Keq_r_0258, Vmax_r_0258, intracellular, kmp_s_0124r_0258, kmp_s_1091r_0258, kms_s_0268r_0258, kms_s_0763_br_0258, kms_s_1096r_0258, s_0124, s_0268, s_0763_b, s_1091, s_1096)
   with Keq_r_0258 = 2.00364, Vmax_r_0258 = 0.0458592, kmp_s_0124r_0258 = 0.549, kmp_s_1091r_0258 = 0.549, kms_s_0268r_0258 = 0.549, kms_s_0763_br_0258 = 0.549, kms_s_1096r_0258 = 0.549
   GENE_ASSOCIATION:YNL280C
61. C-3 sterol dehydrogenase: NADP(+) [intracellular] [intracellular] + zymosterol intermediate 1c [intracellular] [intracellular] <=> carbon dioxide [intracellular] [intracellular] + H+ [intracellular] [intracellular] + NADPH [intracellular] [intracellular] + zymosterol intermediate 2 [intracellular] [intracellular]
   modifiers: carbon dioxide [intracellular] [intracellular], H+ [intracellular] [intracellular], NADP(+) [intracellular] [intracellular], NADPH [intracellular] [intracellular], zymosterol intermediate 1c [intracellular] [intracellular], zymosterol intermediate 2 [intracellular] [intracellular]
   rate = intracellular * function_61(Keq_r_0261, Vmax_r_0261, intracellular, kmp_s_0470r_0261, kmp_s_0763_br_0261, kmp_s_1096r_0261, kmp_s_1458r_0261, kms_s_1091r_0261, kms_s_1457r_0261, s_0470, s_0763_b, s_1091, s_1096, s_1457, s_1458)
   with Keq_r_0261 = 0.6039, Vmax_r_0261 = 0.0785835, kmp_s_0470r_0261 = 1, kmp_s_0763_br_0261 = 0.549, kmp_s_1096r_0261 = 0.549, kmp_s_1458r_0261 = 0.549, kms_s_1091r_0261 = 0.549, kms_s_1457r_0261 = 0.549
   GENE_ASSOCIATION:YGL001C

This is Stanford2013 - Kinetic model of yeast metabolic network (standard) (BioModels BIOMD0000000496).

Organism: Saccharomyces cerevisiae
Publication: PMID 24324546
Annotated as: GO:0008152, GO:1901576

Stanford2013 - Kinetic model of yeast metabolic network (standard)
Large-scale model construction based on a logical layering of data such as reaction fluxes, metabolite concentrations, and kinetic constants.
This model is described in the article:
Systematic construction of kinetic models from genome-scale metabolic networks.
Stanford NJ, Lubitz T, Smallbone K, Klipp E, Mendes P, Liebermeister W.
PLoS ONE 2013; 8(11): e79195
Abstract:
The quantitative effects of environmental and genetic perturbations on metabolism can be studied in silico using kinetic models. We present a strategy for large-scale model construction based on a logical layering of data such as reaction fluxes, metabolite concentrations, and kinetic constants. The resulting models contain realistic standard rate laws and plausible parameters, adhere to the laws of thermodynamics, and reproduce a predefined steady state. These features have not been simultaneously achieved by previous workflows. We demonstrate the advantages and limitations of the workflow by translating the yeast consensus metabolic network into a kinetic model. Despite crudely selected data, the model shows realistic control behaviour, a stable dynamic, and realistic response to perturbations in extracellular glucose concentrations. The paper concludes by outlining how new data can continuously be fed into the workflow and how iterative model building can assist in directing experiments.
[corrections made to the model compared to the paper, optional] (part 3 of 16)